Text mining of the figure suggests these Homo sapiens genes: LAG3, MT-CO2, TAM

Caption: Targeting immune cell lipid metabolism as a therapeutic strategy. PPAR agonist (rosiglitazone) with or without chemotherapy induces an increase of anti-inflammatory cytokines in M2 macrophages, an increase in CD8+ T-cell cytotoxicity as well as inhibition of MDSC immunosuppressive function. In contrast, inhibition of PPAR, following a DHA-rich diet, inhibits Th17 differentiation. All of these changes lead to a decrease of tumor progression. Overexpression of COX2 and PGE2S1 are also capable of targeting tumor growth by increasing arachidonic acid (AA), PGE2 production and PD-L1 expression both in MDSCs and in TAMS. FAO inhibitors also induce an alteration of MDSCs, TAM and Treg differentiation and function, leading to improvement of anti-cancer therapies. Lipoferms, an inhibitor of FATP2, with or without immunotherapies targeting CTLA4 or PD-L1, as well as inhibitors of STAT3/STAT5 induce a strong inhibition of MDSC function and decreased tumor growth. Conversely, inhibition of the leptin–STAT3–FAO pathway on CD8+ T cells, which occurrs in obese individuals, promotes tumor growth. Similarly, hypoglycemia and hypoxia lead to CD8+ T-cell inhibition through overexpression of PD-1 and LAG-3, which increases free FA around them.
Paper: Impact of Lipid Metabolism on Antitumor Immune Response. Nesrine Mabrouk, et al. Cancers (Basel). 2022 Apr;14(7):1850. PMC8997602, F4
Pathway figure: Impact of Lipid Metabolism on Antitumor Immune Response
